Drug: Carbon monoxide C 11 (USAN)
KEGG drug D03398

Properties:
- Formula: CO
- Exact mass: 27.0063
- Mol weight: 28.0101

Efficacy:
- Diagnostic aid (blood volume determination), Radioactive agent
